NONO: innate immunity interactions
Curated in InnateDB. Organism: Homo sapiens.

EEB physically associates with NONO (physical association). anti bait coimmunoprecipitation, epithelial cell, prostate gland, PMID 24457600